Category: TRAFAC class myosin-kinesin ATPase superfamily, Kinesin
Organism: Homo sapiens
Source: UniProt family, family

Members (45):
- CENPE, KIF11, KIF12, KIF13A, KIF13B, KIF14, KIF15, KIF16B, KIF17, KIF18A, KIF18B, KIF19, KIF1A, KIF1B, KIF1C, KIF20A, KIF20B, KIF21A, KIF21B, KIF22, KIF23, KIF24, KIF25, KIF26A, KIF26B, KIF27, KIF28P, KIF2A, KIF2B, KIF2C, KIF3A, KIF3B, KIF3C, KIF4A, KIF4B, KIF5A, KIF5B, KIF5C, KIF6, KIF7, KIF9, KIFC1, KIFC2, KIFC3, STARD9